MNXR182515: 3.6.3.1-RXN.ce.maizeexp.FARNESYL-PP_FARNESYL-PP

Reaction: (2E,6E)-farnesyl diphosphate (MNXM1363833) [side 1] + H(+) (MNXM1) [side 2] + ADP (MNXM40333) [side 2] + phosphate (MNXM9) [side 2] = (2E,6E)-farnesyl diphosphate (MNXM1363833) [side 2] + ATP (MNXM3) [side 2] + H2O (WATER) [side 2]
Mass and charge balanced. Transport between compartments.
Compounds:
- (2E,6E)-farnesyl diphosphate (MNXM1363833; chebi:175763), C15H25O7P2, charge -3, SMILES CC(C)=CCC/C(C)=C/CC/C(C)=C/COP(=O)([O-])OP(=O)([O-])[O-]
- H(+) (MNXM1; mnx:PROTON), H, charge 1, SMILES [H+]
- ADP (MNXM40333; chebi:456216), C10H12N5O10P2, charge -3, SMILES NC1=NC=NC2=C1N=CN2[C@@H]1O[C@H](COP(=O)([O-])OP(=O)([O-])[O-])[C@@H](O)[C@H]1O
- phosphate (MNXM9; chebi:43474), HO4P, charge -2, SMILES [H]OP(=O)([O-])[O-]
- ATP (MNXM3; chebi:30616), C10H12N5O13P3, charge -4, SMILES NC1=NC=NC2=C1N=CN2[C@@H]1O[C@H](COP(=O)([O-])OP(=O)([O-])OP(=O)([O-])[O-])[C@@H](O)[C@H]1O
- H2O (WATER; mnx:WATER), H2O, charge 0, SMILES [H]O[H]
EC numbers: 3.6.3.1 (Transferred entry: 7.6.2.1)

The same reaction in each source database:
- ModelSEED rxn37987 (3.6.3.1-RXN.ce.maizeexp.FARNESYL-PP_FARNESYL-PP): H2O [inside] + ATP [inside] + Farnesyldiphosphate [inside] = ADP [inside] + Phosphate [inside] + H+ [inside] + Farnesyldiphosphate [outside]
